Curated chemical-gene interactions, Comparative Toxicogenomics Database
Organism: Homo sapiens

Effects on cell and tissue processes:
- the compound inhibits the reaction [EGF protein results in increased positive regulation of cell migration], in Pancreas, Cell Line, Tumor (PMID 26109002)

Compound: quercimeritrin (MeSH C089996)
